MNXR201023: reaction in the MetaNetX namespace

Reaction: N-acetyl-L-glutamine (MNXM1368465) = N-acetyl-D-glutamine (MNXM747389)
Mass and charge balanced.

The same reaction in each source database:
- Rhea 67988: N-acetyl-L-glutamine = N-acetyl-D-glutamine
